SPP1
Type: protein
Organism: Homo sapiens
Identifier: P10451
Protein name: Osteopontin

Targets:
1. SPP1 up-regulates Epithelial-mesenchymal_transition (phenotype) (indirect). PMID 40993391
2. SPP1 up-regulates the activity of A9/b1 integrin (complex) by binding. PMID 24241034
3. SPP1 up-regulates Av/b3 integrin (complex) by binding. PMID 10835423
4. SPP1 up-regulates the activity of CD44 by binding. PMID 34418441
5. SPP1 up-regulates the activity of ITGB3 by binding. PMID 40993391
6. SPP1 increases the expression of ABCG2 by transcriptional regulation (indirect). PMID 34418441
7. SPP1 increases the expression of ALDH1A1 by transcriptional regulation (indirect). PMID 34418441
8. SPP1 increases the expression of ALDH1A3 by transcriptional regulation (indirect). PMID 34418441
9. SPP1 increases the expression of BMI1 by transcriptional regulation (indirect). PMID 34418441
10. SPP1 increases the expression of CD44 by transcriptional regulation (indirect). PMID 34418441
11. SPP1 increases the expression of KLF4 by transcriptional regulation (indirect). PMID 34418441
12. SPP1 increases the expression of NANOG by transcriptional regulation (indirect). PMID 34418441
13. SPP1 increases the expression of POU5F1 by transcriptional regulation (indirect). PMID 34418441
14. SPP1 increases the expression of SOX2 by transcriptional regulation (indirect). PMID 34418441
15. SPP1 increases the expression of SOX9 by transcriptional regulation (indirect). PMID 34418441